Organisms with evidence: Streptococcus mutans, Homo sapiens, Escherichia coli str. K-12 substr. MG1655, Arabidopsis thaliana, Saccharomyces cerevisiae, Thermotoga maritima, Nicotiana tabacum, Giardia duodenalis, Bacillus subtilis, Spinacia oleracea, Bifidobacterium bifidum, Sulfurisphaera tokodaii, Limosilactobacillus fermentum, Lactococcus lactis, Mycoplasmoides pneumoniae M129, Pyrococcus furiosus, Mycobacterium tuberculosis H37Rv, Escherichia coli O157:H7, Methanocaldococcus jannaschii, Enterococcus faecalis, Synechocystis sp. PCC 6803, Klebsiella pneumoniae, Citrobacter freundii, Clostridium butyricum
Source: MetaCyc

Steps:
1. H+ [out] + D-glucopyranose [out] <=> H+ + D-glucopyranose
   enzyme: D-glucose:proton symport, gene not recorded
2. D-glucopyranose + ATP => D-glucopyranose 6-phosphate + ADP + H+ (EC 2.7.1.1, 2.7.1.2)
   enzyme: glucokinase [Streptococcus mutans], encoded by glk (Q8DVE8); activated by Co2+ (allosteric), Mn2+ (allosteric); inhibited by β-D-glucose 6-phosphate (competitive), ADP (noncompetitive)
   enzyme: D-glucopyranose 6-kinase [Homo sapiens], encoded by HK3 (P52790), HK1 (P19367); located in membrane
   enzyme: glucokinase [Escherichia coli], encoded by glk (b2388); inhibited by D-glucosamine, phosphoenolpyruvate (competitive); located in cytosol
   enzyme: hexokinase [Arabidopsis thaliana], encoded by HXK2 (At2g19860), HXK1 (At4g29130)
   enzyme: glucokinase [Saccharomyces cerevisiae], encoded by GLK1 (YCL040W)
   enzyme: glucokinase [Thermotoga maritima], encoded by glk (TM_1469); activated by Co2+ (allosteric), Mn2+ (allosteric), Mg2+ (allosteric)
   enzyme: ATP:D-glucose 6-phosphotransferase [Nicotiana tabacum], encoded by Hxk2 (Q6Q8A5); located in chloroplast stroma
   enzyme: D-glucopyranose 6-kinase [Homo sapiens], encoded by HK2 (P52789); located in mitochondrial outer membrane
   enzyme: α-D-glucopyranose 6-kinase [Homo sapiens], encoded by HK2 (P52789); located in mitochondrial outer membrane
   enzyme: glucokinase [Homo sapiens], encoded by GCK (P35557)
   enzyme: α-D-glucopyranose 6-kinase [Homo sapiens], encoded by HK3 (P52790), HK1 (P19367); located in membrane
   enzyme: glucokinase [Giardia intestinalis], encoded by GL50803_8826 (E2RU42); inhibited by ADP (competitive), β-D-glucose 6-phosphate (competitive)
   enzyme: glucokinase [Bacillus subtilis], encoded by glcK (BSU24850); located in cytosol
3. α-D-glucose 6-phosphate <=> β-D-fructofuranose 6-phosphate (EC 5.3.1.9)
   enzyme: phosphoglucose isomerase [Arabidopsis thaliana], encoded by PGI1 (At4g24620); located in plastid
   enzyme: glucose-6-phosphate isomerase [Escherichia coli], encoded by pgi (b4025); inhibited by phosphoenolpyruvate (competitive), D-gluconate 6-phosphate; located in cytosol
   enzyme: phosphohexose isomerase, gene not recorded; inhibited by Hg2+, Ni2+, Sr2+, Zn2+, Cd2+, D-gluconate 6-phosphate (competitive), D-ribulose 5-phosphate (competitive), D-ribose 5-phosphate (competitive)
   enzyme: glucose-6-phosphate isomerase [Saccharomyces cerevisiae], encoded by PGI1 (YBR196C)
   enzyme: glucose-6-phosphate isomerase, gene not recorded (protein cytosolic glucose-6-phosphate isomerase)
   enzyme: glucose-6-phosphate isomerase [Spinacia oleracea], encoded by GPIS; located in cytoplasm
   enzyme: glucose-6-phosphate isomerase [Bifidobacterium bifidum], encoded by pgi
   enzyme: glucose-6-phosphate isomerase [Sulfolobus tokodaii], encoded by ST0242 (STK_02420)
   enzyme: glucose-6-phosphate isomerase [Lactobacillus fermentum], encoded by fruI (Q83XM3)
   enzyme: glucose-6-phosphate isomerase [Lactococcus lactis], encoded by pgi (LL2168)
   enzyme: glucose-6-phosphate isomerase [Homo sapiens], encoded by GPI (P06744)
   enzyme: glucose-6-phosphate isomerase [Mycoplasma pneumoniae], encoded by pgi (MPN_250); located in cytosol
   enzyme: glucose-6-phosphate isomerase [Giardia intestinalis], encoded by GL50803_9115 (E2RTY6)
   enzyme: glucose-6-phosphate isomerase [Pyrococcus furiosus], encoded by pgiA (PF0196)
   enzyme: glucose-6-phosphate isomerase [Thermotoga maritima], encoded by pgi (TM_1385)
   enzyme: glucose-6-phosphate isomerase [Mycobacterium tuberculosis], encoded by pgi (Rv0946c); located in inner membrane (sensu Actinobacteria), cytosol
4. ATP + β-D-fructofuranose 6-phosphate => H+ + ADP + β-D-fructose 1,6-bisphosphate (EC 2.7.1.11)
   enzyme: 6-phosphofructose kinase [Escherichia coli], encoded by pfkA (Z5460)
   enzyme: 6-phosphofructokinase, gene not recorded (protein cytosolic 6-phosphofructokinase); inhibited by ATP
   enzyme: 6-phosphofructokinase [Homo sapiens], encoded by PFKP (Q01813), PFKM (P08237), PFKL (P17858); located in cytosol
   enzyme: 6-phosphofructokinase, gene not recorded (protein 6-phosphofructokinase subunit); activated by citrate (allosteric), β-D-fructofuranose 6-phosphate (allosteric); inhibited by 3-phospho-D-glycerate, phosphoenolpyruvate, 2-phospho-D-glycerate, ATP, ADP (competitive), sodium sulfate, ADP (uncompetitive)
   enzyme: phosphofructokinase [Thermotoga maritima], encoded by pfkA (TM_0209)
   enzyme: 6-phosphofructokinase, gene not recorded (protein plastidic 6-phosphofructokinase); activated by phosphate; inhibited by 2-phospho-D-glycerate, 2-phosphoglycolate, phosphoenolpyruvate, 3-phospho-D-glyceroyl phosphate, ADP
   enzyme: 6-phosphofructokinase [Mycoplasma pneumoniae], encoded by pfkA (MPN_302)
   enzyme: 6-phosphofructokinase [Escherichia coli], encoded by pfkA (b3916); cofactors: Mg2+; activated by GDP (allosteric), β-D-fructofuranose 6-phosphate, ADP (allosteric); inhibited by phosphoenolpyruvate (allosteric); located in cytosol
   enzyme: 6-phosphofructokinase, gene not recorded (protein cytosolic 6-phosphofructokinase); inhibited by 3-phospho-D-glyceroyl phosphate, 2-phosphoglycolate, ADP, phosphoenolpyruvate
   enzyme: phosphofructokinase [Saccharomyces cerevisiae], encoded by PFK1 (YGR240C) + PFK2 (YMR205C); located in cytosol, mitochondrial outer membrane, mitochondrion, cytoplasm
   enzyme: 6-phosphofructokinase [Escherichia coli], encoded by pfkB (b1723); cofactors: Mg2+; activated by PTSH-MONOMER (allosteric); inhibited by β-D-fructose 1,6-bisphosphate (competitive), phosphate, ATP (allosteric), K+; located in cytosol
   enzyme: 6-phosphofructokinase, gene not recorded (protein chloroplastic 6-phosphofructokinase); inhibited by ATP, 2-phosphoglycolate, 3-phospho-D-glycerate, 2-phospho-D-glycerate, phosphoenolpyruvate
   enzyme: 6-phosphofructokinase [Lactococcus lactis], encoded by pfkA (P0DOB6)
5. β-D-fructose 1,6-bisphosphate <=> glycerone phosphate + D-glyceraldehyde 3-phosphate (EC 4.1.2.13)
   enzyme: fructose-1,6-bisphosphate aldolase, gene not recorded (protein cytosolic fructose-bisphosphate aldolase)
   enzyme: D-fructose-1,6-bisphosphate D-glyceraldehyde-3-phosphate-lyase (glycerone-phosphate-forming) [Methanocaldococcus jannaschii], encoded by MJ1585
   enzyme: fructose-1,6-bisphosphate aldolase, gene not recorded (protein fructose-1,6-bisphosphate aldolase subunit); inhibited by D-ribose 5-phosphate (competitive), AMP (competitive), ADP (competitive), ATP
   enzyme: fructose bisphosphate aldolase, gene not recorded (protein fructose bisphosphate aldolase subunit); inhibited by EDTA
   enzyme: fructose-bisphosphate aldolase [Homo sapiens], encoded by ALDOC (P09972), ALDOA (P04075)
   enzyme: fructose-1,6-bisphosphate aldolase [Spinacia oleracea], encoded by FBA2 (P16096); located in chloroplast
   enzyme: fructose-1,6-bisphosphate aldolase, gene not recorded; activated by D-ribose 5-phosphate; inhibited by L-dehydro-ascorbate, phosphoenolpyruvate, D-gluconate 6-phosphate
   enzyme: fructose-bisphosphate aldolase, gene not recorded
   enzyme: fructose bisphosphate aldolase [Escherichia coli], encoded by fbaA (b2925); cofactors: Zn2+; activated by ammonium, K+; inhibited by Ni2+, EDTA; located in cell wall (sensu Gram-negative Bacteria), inner membrane (sensu Gram-negative Bacteria), cytosol
   enzyme: fructose-1,6-bisphosphate aldolase [Methanocaldococcus jannaschii], encoded by aroA' (MJ0400)
   enzyme: fructose-bisphosphate aldolase, gene not recorded; cofactors: Zn2+
   enzyme: fructose-1,6-bisphosphate aldolase [Spinacia oleracea], encoded by FBA1 (P29356); located in cytosol
   enzyme: fructose-bisphosphate aldolase [Escherichia coli], encoded by fbaB (b2097); activated by citrate; inhibited by borohydride (irreversible); located in cytosol
   enzyme: fructose-1,6-bisphosphate aldolase [Pyrococcus furiosus], encoded by fba (PF1956); activated by citrate
   enzyme: D-fructose 1,6-bisphosphate aldolase, gene not recorded (protein fructose-1,6-biphosphate aldolase); inhibited by glycerone phosphate (competitive)
   enzyme: fructose-bisphosphate aldolase [Mycoplasma pneumoniae], encoded by fba (MPN_025)
   enzyme: fructose-bisphosphate aldolase [Homo sapiens], encoded by ALDOB (P05062); located in cytoplasm
   enzyme: fructose-bisphosphate aldolase [Enterococcus faecalis], encoded by fba
   enzyme: fructose-bisphosphate aldolase [Synechocystis sp. PCC 6803], encoded by fbaA (sll0018), fbaB (slr0943)
6. glycerone phosphate + NADH + H+ => sn-glycerol 3-phosphate + NAD+ (EC 1.1.1.8)
   enzyme: glycerol-3-phosphate dehydrogenase (NAD-dependent), gene not recorded
   enzyme: glycerol-3-phosphate dehydrogenase [Homo sapiens], encoded by GPD1 (P21695)
   enzyme: glycerol 3-phosphate dehydrogenase [Saccharomyces cerevisiae], encoded by GPD1 (YDL022W); inhibited by ATP, ADP, NAD+ (competitive), β-D-fructose 1,6-bisphosphate (competitive)
   enzyme: glycerol-3-phosphate dehydrogenase [Arabidopsis thaliana], encoded by At2G41540; located in cytosol
7. sn-glycerol 3-phosphate + H2O => glycerol + phosphate (EC 3.1.3.21)
   no enzyme is linked to this step in the database
8. glycerol => 3-hydroxypropanal + H2O (EC 4.2.1.30)
   enzyme: glycerol dehydratase, gene not recorded (protein glycerol dehydratase subunit)
   enzyme: glycerol dehydratase [Klebsiella pneumoniae], encoded by dhaB1 (Q59476) + dhaB3 (Q59475) + dhaB2 (A8CIV5); cofactors: adenosylcobalamin; inhibited by Hg2+, p-chloromercuribenzoate, Ag+
   enzyme: glycerol dehydratase [Citrobacter freundii], encoded by dhaB (P45514) + dhaC (Q59273) + dhaE (Q59274); cofactors: adenosylcobalamin
   enzyme: glycerol dehydratase [Clostridium butyricum], encoded by dhaB1
9. 3-hydroxypropanal + NADPH + H+ <=> 1,3-propanediol + NADP+ (EC 1.1.1.-)
   enzyme: 1,3-propanediol dehydrogenase [Escherichia coli], encoded by yqhD (b3011); located in cytosol

Genes (45): glk, HK3, HK1, HXK2, GLK1, Hxk2, HK2, GCK, GL50803_8826, HXK1, glcK, PGI1, pgi, GPIS, ST0242, fruI, GPI, GL50803_9115, pgiA, pfkA, PFKP, PFKM, PFK1, PFK2, pfkB, PFKL, MJ1585, ALDOC, FBA2, ALDOA, fbaA, aroA', FBA1, fbaB, fba, ALDOB, GPD1, At2G41540, dhaB1, dhaB3, dhaB2, dhaB, dhaC, dhaE, yqhD

This is the pathway 1,3-propanediol biosynthesis (engineered)

Identifier: PWY-7385
Synonyms: 1,3-propanediol biosynthesis (engineered),1,3-PDO biosynthesis
Pathway class: Fermentation to Alcohols
Expected taxonomic range: Fungi; Bacteria
